hsa-miR-574-5p
Homo sapiens, miRTarBase

Content: experimentally tested microRNA to target interactions; genes are those of the organism named

Repressed targets with strong evidence (6):
- CTDSP1 (CTD small phosphatase 1): Luciferase reporter assay, qRT-PCR (site CCCAUGGGCCGCCGCCACACUCA); PMID 36311195
- HOTTIP (HOXA distal transcript antisense RNA): Luciferase reporter assay, qRT-PCR (site AACGACUCAUcacacacacacaca); PMID 38238652
- HDAC9 (histone deacetylase 9): Luciferase reporter assay, Western blotting, qRT-PCR (site CACGCGC); PMID 34976438
- HMGB1 (high mobility group box 1): Luciferase reporter assay, qRT-PCR; PMID 33202146
- FOXN3 (forkhead box N3): Luciferase reporter assay, qRT-PCR, Western blot; Luciferase reporter assay, qRT-PCR, Western blot, PAR-CLIP; PMID 23133627, 24038734
- MAP3K9 (mitogen-activated protein kinase kinase kinase 9): Luciferase reporter assay, Western blotting, qRT-PCR; PMID 31663119

Weak evidence from HITS-CLIP, PMID 19536157 (2):
NT5C1A PKHD1

Weak evidence from HITS-CLIP, PMID 21572407 (13):
- FAM47E-STBD1 (FAM47E-STBD1 readthrough)
- KIAA1671 (KIAA1671)
- KLHL23 (kelch like family member 23)
- LATS2 (large tumor suppressor kinase 2)
- NCK2 (NCK adaptor protein 2)
- PPP1R16B (protein phosphatase 1 regulatory subunit 16B)
- RARS2 (arginyl-tRNA synthetase 2, mitochondrial)
- ROCK2 (Rho associated coiled-coil containing protein kinase 2)
- SDK2 (sidekick cell adhesion molecule 2)
- SLC35F6 (solute carrier family 35 member F6)
- SLCO4C1 (solute carrier organic anion transporter family member 4C1)
- TMEM184B (transmembrane protein 184B)
- ZNF850 (zinc finger protein 850)

Weak evidence from HITS-CLIP, PMID 23313552 (10):
CHST2, C3orf36, GLRA3, LCOR, SLC43A3, NKAPL, LRRC40, TACR3, SRD5A3, PAX4

Weak evidence from HITS-CLIP, PMID 23824327 (65):
CD40LG PPID AMOTL1 UBN2 SAMD9L WNT4 MYO1F SLC31A1 ATMIN CDIN1 NLK TBC1D16 CCDC160 ZDHHC15 NRXN1 LHFPL6 STOX2 ZNF382 ANO8 GRK3 GABRB2 CAMK2N1 OCIAD2 CD28 DNAJC6
ELFN1 EN2 DDHD1 FAM163A MTHFD1 RPSA2 TNR CAMK4 RPH3A ACSM2B CHRDL1 CRISPLD2 MPEG1 AFF3 RAB3C SLITRK3 TXNL4B CNGA4 EEA1 ZDHHC20 B3GALT5 IL1RAPL1 FAXC BCL10 SIM1
TNFAIP8 SH3TC2 GLP1R SLC5A7 CPPED1 GLYR1 P3H2 SUB1 TTLL7 IFFO2 IGF1 KCNQ3 EIF2AK2 LRRTM2 TIPRL

Weak evidence from HITS-CLIP, PMID 24906430 (88):
- SSX2 (SSX family member 2)
- MATCAP1 (microtubule associated tyrosine carboxypeptidase 1)
- BUB1 (BUB1 mitotic checkpoint serine/threonine kinase)
- NR2E1 (nuclear receptor subfamily 2 group E member 1)
- LPP (LIM domain containing preferred translocation partner in lipoma)
- ZEB1 (zinc finger E-box binding homeobox 1)
- KCNIP3 (potassium voltage-gated channel interacting protein 3)
- XRCC1 (X-ray repair cross complementing 1)
- CNTF (ciliary neurotrophic factor)
- DRC8 (dynein regulatory complex subunit 8)
- CARNS1 (carnosine synthase 1)
- TMEM130 (transmembrane protein 130)
- SSX5 (SSX family member 5)
- ARHGEF9 (Cdc42 guanine nucleotide exchange factor 9)
- PPY (pancreatic polypeptide)
- SPN (sialophorin)
- ZNF529 (zinc finger protein 529)
- GLI2 (GLI family zinc finger 2)
- MAPK10 (mitogen-activated protein kinase 10)
- MBNL3 (muscleblind like splicing regulator 3)
- DRC5 (dynein regulatory complex subunit 5)
- CLIC6 (CLIC family member 6)
- NMNAT2 (nicotinamide nucleotide adenylyltransferase 2)
- BCAS1 (brain enriched myelin associated protein 1)
- BTBD9 (BTB domain containing 9)
- ITGA11 (integrin subunit alpha 11)
- KCNQ5 (potassium voltage-gated channel subfamily Q member 5)
- PRKCB (protein kinase C beta)
- CHST11 (carbohydrate sulfotransferase 11)
- REEP5 (receptor accessory protein 5)
- SBK1 (SH3 domain binding kinase 1)
- SPATA6 (spermatogenesis associated 6)
- NHSL2 (NHS like 2)
- ACVR2B (activin A receptor type 2B)
- ZNF860 (zinc finger protein 860)
- FGF14 (fibroblast growth factor 14)
- CDK15 (cyclin dependent kinase 15)
- SEPTIN6 (septin 6)
- DCAKD (dephospho-CoA kinase domain containing)
- PYGO1 (pygopus family PHD finger 1)
- CDH6 (cadherin 6)
- CCDC32 (coiled-coil domain containing 32)
- ADAT2 (adenosine deaminase tRNA specific 2)
- HS6ST3 (heparan sulfate 6-O-sulfotransferase 3)
- THRA (thyroid hormone receptor alpha)
- TNS4 (tensin 4)
- STXBP6 (syntaxin binding protein 6)
- GIMAP1 (GTPase, IMAP family member 1)
- TREML2 (triggering receptor expressed on myeloid cells like 2)
- ARRB1 (arrestin beta 1)
- SPRY4 (sprouty RTK signaling antagonist 4)
- ZRANB1 (zinc finger RANBP2-type containing 1)
- PLSCR1 (phospholipid scramblase 1)
- ONECUT3 (one cut homeobox 3)
- CYLC2 (cylicin 2)
- C12orf60 (chromosome 12 open reading frame 60)
- BDH1 (3-hydroxybutyrate dehydrogenase 1)
- JAKMIP2 (janus kinase and microtubule interacting protein 2)
- TSC22D2 (TSC22 domain family member 2)
- MCM8 (minichromosome maintenance 8 homologous recombination repair factor)
- GLRA2 (glycine receptor alpha 2)
- EP300 (EP300 lysine acetyltransferase)
- DIPK1C (divergent protein kinase domain 1C)
- NCDN (neurochondrin)
- MARCHF4 (membrane associated ring-CH-type finger 4)
- DNAJC15 (DnaJ heat shock protein family (Hsp40) member C15)
- MITF (melanocyte inducing transcription factor)
- CYP7B1 (cytochrome P450 family 7 subfamily B member 1)
- ZBTB20 (zinc finger and BTB domain containing 20)
- RALGAPB (Ral GTPase activating protein non-catalytic subunit beta)
- PPP2R1B (protein phosphatase 2 scaffold subunit Abeta)
- SSX2B (SSX family member 2B)
- BNC2 (basonuclin zinc finger protein 2)
- SATB1 (SATB homeobox 1)
- SNX2 (sorting nexin 2)
- HPS3 (HPS3 biogenesis of lysosomal organelles complex 2 subunit 1)
- CD93 (CD93 molecule)
- PTCHD1 (patched domain containing 1)
- LYRM7 (LYR motif containing 7)
- TGFBR2 (transforming growth factor beta receptor 2)
- CDH12 (cadherin 12)
- VAMP4 (vesicle associated membrane protein 4)
- TRIOBP (TRIO and F-actin binding protein)
- UBLCP1 (ubiquitin like domain containing CTD phosphatase 1)
- SON (SON DNA and RNA binding protein)
- GFRA1 (GDNF family receptor alpha 1)
- FAM117B (family with sequence similarity 117 member B)
- SYNPO (synaptopodin)

Weak evidence from HITS-CLIP, PMID 27418678 (48):
- APBA1 (amyloid beta precursor protein binding family A member 1)
- APRG1 (APRG1 tumor suppressor candidate)
- CLPB (ClpB family mitochondrial disaggregase)
- COA7 (cytochrome c oxidase assembly factor 7)
- DNAJC10 (DnaJ heat shock protein family (Hsp40) member C10)
- EFHC2 (EF-hand domain containing 2)
- EFNB1 (ephrin B1)
- EOGT (EGF domain specific O-linked N-acetylglucosamine transferase)
- ERP27 (endoplasmic reticulum protein 27)
- ERVMER34-1 (endogenous retrovirus group MER34 member 1, envelope)
- FBRSL1 (fibrosin like 1)
- GNE (glucosamine (UDP-N-acetyl)-2-epimerase/N-acetylmannosamine kinase)
- INHBA (inhibin subunit beta A)
- KCNB1 (potassium voltage-gated channel subfamily B member 1)
- KCNK10 (potassium two pore domain channel subfamily K member 10)
- KIF1B (kinesin family member 1B)
- KLF7 (KLF transcription factor 7)
- LRP2BP (LRP2 binding protein)
- LRTM2 (leucine rich repeat transmembrane protein 2)
- MAF (MAF bZIP transcription factor)
- MAP2 (microtubule associated protein 2)
- MAP3K2 (mitogen-activated protein kinase kinase kinase 2)
- MNT (MAX network transcriptional repressor)
- MX2 (MX dynamin like GTPase 2)
- MYO5A (myosin VA)
- NDUFB5 (NADH:ubiquinone oxidoreductase subunit B5)
- NOS1 (nitric oxide synthase 1)
- OXTR (oxytocin receptor)
- PDGFC (platelet derived growth factor C)
- PNP (purine nucleoside phosphorylase)
- PROX1 (prospero homeobox 1)
- RAB3IP (RAB3A interacting protein)
- RSPO1 (R-spondin 1)
- SCN1A (sodium voltage-gated channel alpha subunit 1)
- SERINC1 (serine incorporator 1)
- SMAD4 (SMAD family member 4)
- SMIM21 (small integral membrane protein 21)
- ST18 (ST18 C2H2C-type zinc finger transcription factor)
- TBCK (TBC1 domain containing kinase)
- THRB (thyroid hormone receptor beta)
- TLR5 (toll like receptor 5)
- TMEM151B (transmembrane protein 151B)
- TRARG1 (trafficking regulator of GLUT4 (SLC2A4) 1 (gene/pseudogene))
- UBE2E3 (ubiquitin conjugating enzyme E2 E3)
- ZNF551 (zinc finger protein 551)
- ZNF618 (zinc finger protein 618)
- ZNF738 (zinc finger protein 738)
- ZNF774 (zinc finger protein 774)

Weak evidence from Immunoblot, PMID 27761023 (1):
- PTPRU (protein tyrosine phosphatase receptor type U)

Weak evidence from PAR-CLIP, HITS-CLIP, PMID 21572407 (15):
- MARCHF3 (membrane associated ring-CH-type finger 3)
- ASH1L (ASH1 like histone lysine methyltransferase)
- SSPN (sarcospan)
- SERTM1 (serine rich and transmembrane domain containing 1)
- CDON (cell adhesion associated, oncogene regulated)
- MMADHC (metabolism of cobalamin associated D)
- OSBPL9 (oxysterol binding protein like 9)
- RGS4 (regulator of G protein signaling 4)
- LDHAL6A (lactate dehydrogenase A like 6A)
- AMER1 (APC membrane recruitment protein 1)
- PAX5 (paired box 5)
- CHORDC1 (cysteine and histidine rich domain containing 1)
- ITGA1 (integrin subunit alpha 1)
- SMAD9 (SMAD family member 9)
- ZHX3 (zinc fingers and homeoboxes 3)

Weak evidence from PAR-CLIP, PMID 20371350 (27):
CASZ1, DMD, DOCK1, FHL2, FLVCR1, FZD5, G6PC1, KANSL1L, KCNJ6, KIAA1549L, LRRC58, MGRN1, NCAN, PAG1, PCDH11X, PGBD4, PLAAT3, RGS5, RNF152, SIGMAR1, SLC23A1, SLC71A1, SLC7A11, TRAF3, ZFHX2,
ZNF134, ZNF655

Weak evidence from PAR-CLIP, PMID 21572407 (29):
- KATNAL1 (katanin catalytic subunit A1 like 1)
- TRAF5 (TNF receptor associated factor 5)
- SLC7A2 (solute carrier family 7 member 2)
- SNAP29 (synaptosome associated protein 29)
- HMGN3 (high mobility group nucleosomal binding domain 3)
- TBX4 (T-box transcription factor 4)
- FGFRL1 (fibroblast growth factor receptor like 1)
- MXD1 (MAX dimerization protein 1)
- NDFIP2 (Nedd4 family interacting protein 2)
- MYLK3 (myosin light chain kinase 3)
- GOLIM4 (golgi integral membrane protein 4)
- CTSE (cathepsin E)
- HDDC2 (HD domain containing 2)
- EDA2R (ectodysplasin A2 receptor)
- ABI2 (abl interactor 2)
- CYP4V2 (cytochrome P450 family 4 subfamily V member 2)
- GPBP1L1 (GC-rich promoter binding protein 1 like 1)
- DDX52 (DExD-box helicase 52)
- RNF138 (ring finger protein 138)
- KAT6A (lysine acetyltransferase 6A)
- FREM2 (FRAS1 related extracellular matrix 2)
- APOL6 (apolipoprotein L6)
- IGLON5 (IgLON family member 5)
- BRWD3 (bromodomain and WD repeat domain containing 3)
- VSNL1 (visinin like 1)
- GXYLT2 (glucoside xylosyltransferase 2)
- CALHM5 (calcium homeostasis modulator family member 5)
- PCDH11Y (protocadherin 11 Y-linked)
- RAP2C (RAP2C, member of RAS oncogene family)

Weak evidence from PAR-CLIP, PMID 22012620 (10):
SACK1C, SIGLEC12, LRPAP1, NAV1, INVS, BMPR1A, PORCN, GPR173, ESCO2, ARHGAP35

Weak evidence from PAR-CLIP, PMID 22100165 (7):
CCDC88C LMOD3 PIP4K2C PRSS12 SSH2 TRIM13 ZNF264

Weak evidence from PAR-CLIP, PMID 23446348 (57):
AMD1 ANG ARPP19 ASB11 BRCC3 BRI3BP BTBD19 CABP4 CALML4 CDKL1 CHAF1B CNTNAP5 CREB3L2 CREBRF CSRNP3 CYP4F11 DBT DOK6 E2F8 EHD3 ENTHD1 EPHA5 ETV6 GTF2H1 HHIP
KCNK12 LHFPL5 MAP7D1 NEXMIF NLGN3 NLGN4X NT5DC1 PALM2AKAP2 PAPSS2 PCDH10 PHF7 PLAG1 PLEKHA6 PLXDC2 POPDC1 RBBP9 RTN4RL1 RUNX1T1 SEC23IP SH3BP4 SLC2A12 SLC35E3 SOX5 SRGAP2 STN1
SV2B THSD7A TMEM106B TRIM2 UGT2B4 XRCC3 YWHAZ

Weak evidence from PAR-CLIP, PMID 23592263 (22):
- FAM199X (family with sequence similarity 199, X-linked)
- VPS36 (vacuolar protein sorting 36 homolog)
- PLEC (plectin)
- TOB2 (transducer of ERBB2, 2)
- MRPS23 (mitochondrial ribosomal protein S23)
- NIN (ninein)
- SLC7A5 (solute carrier family 7 member 5)
- MYCBP (MYC binding protein)
- FAM177A1 (family with sequence similarity 177 member A1)
- ZDHHC6 (zDHHC palmitoyltransferase 6)
- OLR1 (oxidized low density lipoprotein receptor 1)
- RAD21 (RAD21 cohesin complex component)
- ZSWIM1 (zinc finger SWIM-type containing 1)
- DPYSL5 (dihydropyrimidinase like 5)
- CDKN1A (cyclin dependent kinase inhibitor 1A)
- CCND1 (cyclin D1)
- SCD (stearoyl-CoA desaturase)
- SLC71A2 (solute carrier family 71 member 2)
- MYBL1 (MYB proto-oncogene like 1)
- INSIG2 (insulin induced gene 2)
- SLC9A1 (solute carrier family 9 member A1)
- LONRF1 (LON peptidase N-terminal domain and ring finger 1)

Weak evidence from PAR-CLIP, PMID 24398324 (1):
USF3

Weak evidence from PAR-CLIP, PMID 26701625 (15):
AFMID FOSL1 GET3 KDM2A MAFK MBD3 MSN NACC1 NCAPH NKD1 RBCK1 RBM38 SHANK3 SMCR8 VPS35

Weak evidence from PAR-CLIP, PMID 27292025 (3):
GPR37L1, LMBR1, SLC10A3
